Caption: (A) IAA biosynthesis pathway involving tryptophan and its intermediates; (B) GABA biosynthesis from L-ornithine through putrescine and related intermediates; (C) Conversion of acetoin to (R,R)-butane-2,3-diol
Paper: Association Analysis of the Genomic and Functional Characteristics of Halotolerant Glutamicibacter endophyticus J2-5-19 from the Rhizosphere of Suaeda salsa. Longhao Sun, et al. Microorganisms. 2025 Jan;13(1). PMC11767460, F12
Pathway figure: Association Analysis of the Genomic and Functional Characteristics of Halotolerant Glutamicibacter endophyticus J2-5-19 from the Rhizosphere of Suaeda salsa
